Curated chemical-gene interactions, Comparative Toxicogenomics Database
Organism: Rattus norvegicus

Interactions in context:
- the compound inhibits the reaction [Ethanol results in increased expression of IL1B protein] (PMID 28963034)
- the compound inhibits the reaction [[Streptozocin co-treated with Dietary Fats] results in decreased expression of INS1 protein] (PMID 34470562)
- the compound inhibits the reaction [Ethanol results in decreased expression of MMP2 protein] (PMID 28963034)
- the compound inhibits the reaction [[Streptozocin co-treated with Dietary Fats] results in decreased expression of PPARG protein] (PMID 34470562)
- the compound inhibits the reaction [[Streptozocin co-treated with Dietary Fats] results in decreased expression of SLC2A4 protein] (PMID 34470562)
- [the compound co-treated with Ethanol] results in increased expression of TGFB1 protein (PMID 28963034)
- the compound inhibits the reaction [Ethanol results in increased expression of TNF protein] (PMID 28963034)
- the compound inhibits the reaction [Ethanol results in decreased expression of VEGFA protein] (PMID 28963034)

Effects on cell and tissue processes:
- the compound inhibits the reaction [[Dietary Fats co-treated with Streptozocin] results in increased collagen fibril organization], in Liver (PMID 34470562)
- the compound inhibits the reaction [[Streptozocin co-treated with Dietary Fats] results in increased fructose 1,6-bisphosphate 1-phosphatase activity], in Liver (PMID 34470562)
- the compound inhibits the reaction [[Streptozocin co-treated with Dietary Fats] results in increased glucose-6-phosphatase activity], in Liver (PMID 34470562)
- the compound inhibits the reaction [[Streptozocin co-treated with Dietary Fats] results in decreased glucose-6-phosphate dehydrogenase activity], in Liver (PMID 34470562)
- the compound inhibits the reaction [[[Streptozocin co-treated with Dietary Fats] affects glycogen metabolic process] which results in decreased abundance of Glycogen], in Liver (PMID 34470562)
- the compound inhibits the reaction [[[Streptozocin co-treated with Dietary Fats] affects glycogen metabolic process] which results in decreased abundance of Glycogen], in Muscles (PMID 34470562)
- the compound inhibits the reaction [[Streptozocin co-treated with Dietary Fats] results in increased glycogen phosphorylase activity], in Liver (PMID 34470562)
- the compound inhibits the reaction [[Streptozocin co-treated with Dietary Fats] results in decreased hexokinase activity], in Liver (PMID 34470562)
- the compound inhibits the reaction [[Dietary Fats co-treated with Streptozocin] results in increased leukocyte migration involved in inflammatory response], in Liver (PMID 34470562)
- the compound inhibits the reaction [Ethanol results in increased lipid catabolic process], in Stomach (PMID 28963034)
- the compound inhibits the reaction [[Dietary Fats co-treated with Streptozocin] results in increased necrotic cell death], in Liver (PMID 34470562)
- the compound inhibits the reaction [Ethanol results in decreased nitric oxide biosynthetic process], in Stomach (PMID 28963034)
- the compound inhibits the reaction [[Dietary Fats co-treated with Streptozocin] results in increased positive regulation of feeding behavior] (PMID 34470562)
- the compound inhibits the reaction [Ethanol results in decreased prostaglandin biosynthetic process], in Stomach (PMID 28963034)
- the compound inhibits the reaction [[Streptozocin co-treated with Dietary Fats] results in decreased starch synthase activity], in Liver (PMID 34470562)
- the compound inhibits the reaction [Ethanol results in decreased superoxide dismutase activity], in Stomach (PMID 28963034)

Compound: chebulagic acid (MeSH C076178)
